ModelSEED biochemistry: EC 1.9.6

6 reactions.

3 H+ + Nitrate + Ferrocytochrome <=> H2O + Nitrite + Ferricytochrome
  Ferrocytochrome:nitrate oxidoreductase, rxn02205; EC 1.9.6.1; not balanced as written (CI:-1)
Nitrate + 2 Ferrocytochrome b <=> H2O + Nitrite + 2 Ferricytochrome b
  ferrocytochrome-b:nitrate oxidoreductase, rxn05895; EC 1.9.6.1; KEGG R00792; not balanced as written (CPDFORMERROR)
3 H+ + Nitrate + 2 Ferrocytochrome <=> H2O + Nitrite + 2 Ferricytochrome
  ferrocytochrome:nitrate oxidoreductase, rxn11973; EC 1.9.6.1; KEGG R03071
Nitrate + Reduced-cytochromes <=> Nitrite + Oxidized-cytochromes
  respiratory nitrate reductase, rxn20277; EC 1.9.6.1; MetaCyc NITRATE-REDUCTASE-CYTOCHROME-RXN; also called benzyl viologen-nitrate reductase; ferrocytochrome:nitrate oxidoreductase; nitrate reductase (cytochrome); not balanced as written (MI:H:1/O:-1|CI:2)
Nitrate + Reduced-cytochromes <=> Nitrite + Oxidized-cytochromes
  respiratory nitrate reductase, rxn20278; EC 1.9.6.1; MetaCyc NITRATE-REDUCTASE-CYTOCHROME-RXN; also called benzyl viologen-nitrate reductase; ferrocytochrome:nitrate oxidoreductase; nitrate reductase (cytochrome); not balanced as written (MI:H:1/O:-1|CI:2); obsolete duplicate of rxn20277
3 H+ + Nitrate + 2 Cytochromes-C-Reduced <=> H2O + Nitrite + 2 Cytochromes-C-Oxidized
  unnamed reaction, rxn47760; EC 1.9.6.1; MetaCyc NITRATE-REDUCTASE-CYTOCHROME-RXN